# (GlcA)1 (LAra)1 (Xyl)1
KEGG glycan G08572

Properties
- Mass: 458.4
- Composition: (GlcA)1 (LAra)1 (Xyl)1

Cross-references
- CCSD
- GlyTouCan: G61853QI
- JCGGDB: JCGG-STR014092
